Caption: Proposed model for the mechanism of SHP-1–mediated inhibition of M. pneumoniae-activated TLR2 signaling in normal and asthmatic airway epithelial cells. The ligation of TLR2 by M. pneumoniae initiates TLR2-mediated proinflammatory signaling pathway, resulting in the production of IL-8. M. pneumoniae binding to TLR2 activates and recruits SHP-1, which inhibits the nuclear translocation of NF-κB directly or through inhibition of PI3K/Akt abrogating NF-κB activation and subsequently prevents IL-8 production. In addition, the nuclear SHP-1 may also inhibit NF-κB function by certain nuclear mediators (left panel). In asthmatic airway epithelial cells, M. pneumoniae-induced SHP-1 activation is defective, which contributes to the increased activation of PI3K/Akt and NF-κB, as well as abundant IL-8 production (right panel).
Paper: SHP-1 As a Critical Regulator of Mycoplasma pneumoniae-Induced Inflammation in Human Asthmatic Airway Epithelial Cells. Ying Wang, et al. J Immunol. ;188(7):10.4049/jimmunol.1100573. PMC3880785, F7
Pathway figure: Proposed model for the mechanism of SHP-1–mediated inhibition of M
